EC 2.7.3.2: creatine kinase (BRENDA) (part 8 of 9)
Reaction: ATP + Creatine = ADP + phosphocreatine

Protein in Pelodiscus sinensis: studied in [Cai 2016]; A0A0G3FEK6 [Wang 2017]
Natural substrates and products in Pelodiscus sinensis: ATP + creatine -> ADP + phosphocreatine [Cai 2016, Wang 2017]
Cofactors in Pelodiscus sinensis: ATP [Cai 2016, Wang 2017]
Metals and ions in Pelodiscus sinensis: Mg2+ (required) [Cai 2016, Wang 2017]; Mg2+ (required, 5 mM used in assay conditions) [Wang 2017]
Inhibitors (-) in Pelodiscus sinensis: Cd2+ (Cd2+ conspicuously inactivates the activity of the muscle-type enzyme in a first-order kinetic process and exhibits non-competitive inhibition with creatine and ATP. Cd2+ induces tertiary structure changes in enzyme PSCKM with exposure of hydrophobic surfaces. The addition of osmolytes, such as glycine and proline, partially reactivates the enzyme. Molecular dynamics and docking simulations between PSCKM and Cd2+ show that Cd2+ blocks the entrance of ATP to the active site of the enzyme, computational modeling, overview) [Cai 2016]; 5,5'-dithiobis(2-nitrobenzoate) (less than 5% residual activity at 0.1 mM) [Wang 2017]; DTNB [Wang 2017]; H2O2 (irreversible inhibition. H2O2 interacts with the ADP binding region of the active site of the enzyme. Enzymatic activity is rapidly abolished with less than 1 mM H2O2. Any residual activity is completely lost at an H2O2 concentration of 2-10 mM; irreversible inhibition. The enzyme activity rapidly abolishes with less than 1 mM H2O2. Any residual activity is completely lost at an H2O2 concentration of 2-10 mM. Adding reducing agents such as 2 mM dithiothreitol, 4 mM N-acetyl-l-cysteine, or 4 mM reduced L-glutathione before H2O2 treatment prevents against inactivation caused by 0.5 mM H2O2. However, if antioxidants are added 1 h after addition of 0.5 mM H2O2, no recovery is observed compared with the H2O2-treated group) [Wang 2017]
Ki in Pelodiscus sinensis: inactivation rate constants for enzyme PSCKM by Cd2+., overview [Cai 2016]; 0.423 mM for Cd2+ (versus ATP, pH 9.0, 20°C) [Cai 2016]; 0.549 mM for Cd2+ (versus creatine, pH 9.0, 20°C) [Cai 2016]
IC50 in Pelodiscus sinensis: 0.062 mM for Cd2+ (pH 9.0, 20°C) [Cai 2016]; 0.25 mM for H2O2 (in 50 mM Tris at pH 8.0 and 25°C) [Wang 2017]; 0.25 mM for H2O2 (at pH 9.0 and 20°C) [Wang 2017]
KM in Pelodiscus sinensis: 0.729 mM for ATP (pH 9.0, 20°C) [Cai 2016]; 26.38 mM for Creatine (pH 9.0, 20°C) [Cai 2016]
Localisation in Pelodiscus sinensis: cytoplasm [Wang 2017]
Source tissue in Pelodiscus sinensis: muscle (muscle-type creatine kinase) [Cai 2016]; muscle [Wang 2017]; skeletal muscle [Wang 2017]
pH optimum in Pelodiscus sinensis: 9 (assay at) [Cai 2016]
Temperature optimum in Pelodiscus sinensis: 20 °C (assay at) [Cai 2016]
Purification in Pelodiscus sinensis: native enzyme from muscle by anion exchange chromatography and gel filtration [Cai 2016]; cellulose DE-52 column chromatography and Sephacryl S-200 gel filtration [Wang 2017]
Names used in Pelodiscus sinensis: PSCKM [Cai 2016]; CKM [Wang 2017]; muscle type creatine kinase [Wang 2017]

Protein in Tetronarce californica: studied in [Wang 2002, Lahiri 2002, McLeish 2005]
Reaction and mechanism in Tetronarce californica: ATP + creatine = ADP + phosphocreatine (catalytic cysteine, active site structure involving His66 and Asp326, overview, the enzyme follows a random or an ordered bimolecular mechanism dependent on pH, direct phosphoryl transfer, no phosphorylated intermediate, overview) [McLeish 2005]
Natural substrates and products in Tetronarce californica: ATP + creatine <=> ADP + phosphocreatine (key enzyme in energy homeostasis) [McLeish 2005]; probable enzyme evolution, overview [McLeish 2005]
Substrates and products in Tetronarce californica: ATP + creatine -> ADP + phosphocreatine [Wang 2002]; ATP + creatine <=> ADP + phosphocreatine [McLeish 2005]; substrate binding structure, substrate binding at both subunits [McLeish 2005]
Cofactors in Tetronarce californica: ADP (binding structure) [McLeish 2005]; ATP (binding structure) [McLeish 2005]
Metals and ions in Tetronarce californica: Mg2+ (binding structure) [McLeish 2005]
Inhibitors (-) in Tetronarce californica: formate (mimics the phosphoryl group in the transition state) [McLeish 2005]; iodoacetamide (substrates can protect against alkylation) [McLeish 2005]; nitrate (mimics the phosphoryl group in the transition state) [McLeish 2005]; nitrite (mimics the phosphoryl group in the transition state) [McLeish 2005]; transition state analogue complex (creatine, MgADP-, and planar ions such as nitrate, nitrite, and formate) [McLeish 2005]
KM in Tetronarce californica: 0.027 mM for ADP (30°C) [Wang 2002]; 0.8 mM for ATP (30°C) [Wang 2002]; 3.7 mM for creatine phosphate (30°C) [Wang 2002]; 79 mM for Creatine (30°C) [Wang 2002]; kinetics, the enzyme shows negative cooperativity and nonidentical active sites [McLeish 2005]
Localisation in Tetronarce californica: cytosol [McLeish 2005]; mitochondrion [McLeish 2005]
Subunits in Tetronarce californica: x * 40000-44000, mature enzyme [McLeish 2005]
Crystal structure in Tetronarce californica: in complex with a transistion-state analog [Lahiri 2002]; crystal structure analysis of muscle-type cytosolic isozyme crystallized with transition state analogue complex [McLeish 2005]
Purification in Tetronarce californica: recombinant enzyme, inclusion bodies [Wang 2002]
Names used in Tetronarce californica: ATP-creatine transphosphorylase [McLeish 2005]; the enzyme is a member of the phosphagen (guanidino) kinase family [McLeish 2005]

Protein in Cryptosporidium muris: CMU_002560 (B6AJN7) [Piper 2020]
Natural substrates and products in Cryptosporidium muris: ATP + creatine -> ADP + phosphocreatine [Piper 2020]
Substrates and products in Cryptosporidium muris: ATP + creatine -> ADP + phosphocreatine (the enzyme has a 20fold greater preference for creatine compared to glycocyamine) [Piper 2020]; ATP + creatine -> ADP + phosphocreatine (the enzyme shows a 20fold greater preference for creatine than glycocyamine) [Piper 2020]; ATP + glycocyamine -> ADP + phosphoglycocyamine [Piper 2020]
Cofactors in Cryptosporidium muris: ATP [Piper 2020]
Inhibitors (-) in Cryptosporidium muris: ATP [Piper 2020]; Creatine [Piper 2020]; glycocyamine [Piper 2020]
Ki in Cryptosporidium muris: 0.13 mM for ATP (in form of Mg-ATP, with creatine as substrate, at pH 8.5 and 25°C) [Piper 2020]; 0.3 mM for ATP (in form of Mg-ATP, with glycocyamine as substrate, at pH 8.5 and 25°C) [Piper 2020]; 0.33 mM for Creatine (at pH 8.5 and 25°C) [Piper 2020]; 1.2 mM for glycocyamine (at pH 8.5 and 25°C) [Piper 2020]
KM in Cryptosporidium muris: 0.8 mM for ATP (in form of Mg-ATP, at pH 8.5 and 25°C) [Piper 2020]; 1.7 mM for ATP (in form of Mg-ATP, at pH 8.5 and 25°C) [Piper 2020]; 2 mM for Creatine (at pH 8.5 and 25°C) [Piper 2020]; 6.7 mM for glycocyamine (at pH 8.5 and 25°C) [Piper 2020]
kcat in Cryptosporidium muris: 0.5 s-1 for glycocyamine (at pH 8.5 and 25°C) [Piper 2020]; 30 s-1 for Creatine (pH and temperature not specified in the publication) [Piper 2020]; 30 s-1 for Creatine (at pH 8.5 and 25°C) [Piper 2020]
kcat/KM in Cryptosporidium muris: 0.8 mM-1 s-1 for glycocyamine (at pH 8.5 and 25°C) [Piper 2020]; 15.4 mM-1 s-1 for Creatine (pH and temperature not specified in the publication) [Piper 2020]; 15.4 mM-1 s-1 for Creatine (at pH 8.5 and 25°C) [Piper 2020]
Subunits in Cryptosporidium muris: homodimer (2 * 45000, SDS-PAGE) [Piper 2020]
Molecular weight in Cryptosporidium muris: 90000 Da (gel filtration) [Piper 2020]
Cloning in Cryptosporidium muris: expressed in Escherichia coli BL21(DE3) cells [Piper 2020]
Purification in Cryptosporidium muris: Ni-affinity column chromatography [Piper 2020]

Protein in Xenopus laevis: studied in [Robert 1988]; ckm.L (Q7ZYQ9), ckb.L (Q8AVH2) [Bourdelas 2009]
Expression in Xenopus laevis: up-regulated (high expression patterns at gastrulation and neurulation in ectoderm, high expression in somites from beginning of the tail-bud stage) [Bourdelas 2009]; up-regulated (high expression patterns at neurulation in somites) [Bourdelas 2009]
Localisation in Xenopus laevis: soluble [Robert 1988]
Source tissue in Xenopus laevis: ectoderm [Bourdelas 2009]; embryo [Bourdelas 2009]; gastrula [Bourdelas 2009]; head muscle [Bourdelas 2009]; heart [Bourdelas 2009]; larva [Bourdelas 2009]; muscle (hypaxial) [Bourdelas 2009]; neurula [Bourdelas 2009]; pronephros [Bourdelas 2009]; somite [Bourdelas 2009]; tailbud stage [Bourdelas 2009]; trunk [Bourdelas 2009]
Subunits in Xenopus laevis: dimer (2 * 42000, isozyme CK-III) [Robert 1988]; dimer (2 * 41000, isozyme CK-IV) [Robert 1988]; dimer (1 * 41000 + 1 * 42000, isozyme CK-II) [Robert 1988]
Molecular weight in Xenopus laevis: 41000 Da (2 * 41000, isozyme CK-IV) [Robert 1988]; 41000 Da (1 * 41000 + 1 * 42000, isozyme CK-II) [Robert 1988]; 42000 Da (2 * 42000, isozyme CK-III) [Robert 1988]; 42000 Da (1 * 41000 + 1 * 42000, isozyme CK-II) [Robert 1988]
Purification in Xenopus laevis: isozyme CK-II, CK-III, CK-IV [Robert 1988]
Names used in Xenopus laevis: creatine kinase [Bourdelas 2009]

Protein in Chaetopterus variopedatus: polychaete worm [Hoffman 2005]; studied in [Hoffman 2006]
Natural substrates and products in Chaetopterus variopedatus: ATP + creatine <=> ADP + phosphocreatine (the enzyme is involved in energy homeostasis) [Hoffman 2005]
Substrates and products in Chaetopterus variopedatus: ATP + creatine <=> ADP + phosphocreatine [Hoffman 2005]; ADP + phosphocreatine -> ATP + creatine [Hoffman 2006]
Cofactors in Chaetopterus variopedatus: ADP [Hoffman 2005]; ATP [Hoffman 2005]
Specific activity in Chaetopterus variopedatus: 22 µmol/min/mg (mutant Trp to Phe) [Hoffman 2006]; 26 µmol/min/mg (mutant Trp to Asn) [Hoffman 2006]; 29.6 µmol/min/mg (mutant Trp to Cys) [Hoffman 2006]; 32 µmol/min/mg (mutant Trp to His) [Hoffman 2006]; 36.2 µmol/min/mg (wild-type) [Hoffman 2006]; 36.4 µmol/min/mg (mutant Trp to Tyr) [Hoffman 2006]
Localisation in Chaetopterus variopedatus: mitochondrion [Hoffman 2005, Hoffman 2006]
Variants in Chaetopterus variopedatus: the Trp residue corresponding to Trp264 in chicken sarcomeric enzyme is absoluteley conserved in most organisms and involved in octamer stability. Mutation of this Trp residue to Cys, Tyr, His, Asn, or Phe produces only dimers [Hoffman 2006]
Subunits in Chaetopterus variopedatus: dimer (2 * 43000, recombinant enzyme, SDS-PAGE, dimer formation after dissociation of the octamer) [Hoffman 2005]; the octamer-dimer equilibrium highly depends on protein concentration and dilution, respectively, and on temperature, highest percentage of octamer occurs at 28°C, the lowest at 2°C, overview [Hoffman 2005]; octamer (8 * 43000, recombinant enzyme, SDS-PAGE, enzyme primarily forms octamers) [Hoffman 2005]
Molecular weight in Chaetopterus variopedatus: 43000 Da (2 * 43000, recombinant enzyme, SDS-PAGE, dimer formation after dissociation of the octamer) [Hoffman 2005]; 43000 Da (8 * 43000, recombinant enzyme, SDS-PAGE, enzyme primarily forms octamers) [Hoffman 2005]; 61500 Da (dimeric enzyme form, gel filtration) [Hoffman 2005]; 347000 Da (octameric enzyme form, gel filtration) [Hoffman 2005]
Temperature optimum in Chaetopterus variopedatus: 25 °C (assay at) [Hoffman 2005]
Cloning in Chaetopterus variopedatus: DNA and amino acid sequence determination and analysis, optimization of overexpression of full length enzyme and mature enzyme lacking the mitochondrial targeting sequence in Escherichia coli [Hoffman 2005]
Purification in Chaetopterus variopedatus: recombinant full length enzyme and mature enzyme from Escherichia colito near homogeneity by affinity and cation exchange chromatography [Hoffman 2005]
Names used in Chaetopterus variopedatus: MtCK [Hoffman 2005]

Protein in Canis lupus familiaris: studied in [George 1984, Roberts 1982, Roerts 1980, Ye 2001, Bennett 2008]
Substrates and products in Canis lupus familiaris: ATP + creatine -> ADP + creatine phosphate [George 1984, Roerts 1980]; ATP + creatine <=> ADP + creatine phosphate [Roberts 1982]
Specific activity in Canis lupus familiaris: 620 µmol/min/mg [George 1984]; assay method [Roberts 1982]
Localisation in Canis lupus familiaris: soluble [George 1984]; cytoplasm [Roberts 1982]; mitochondrion [Roerts 1980]
Source tissue in Canis lupus familiaris: blood plasma [George 1984]; muscle (skeletal) [George 1984]; heart [Roberts 1982, Roerts 1980]; muscle (at 24 hours post-injection of artesunate into the left gluteal muscle, plasma creatine kinase concentrations are elevated above normal. At 7 days after injection, creatine kinase concentrations are normal) [Bennett 2008]
Subunits in Canis lupus familiaris: hydrolytic cleaveage is responsible for conversion of isoform MM1 to MM2 and MM3 [George 1984]; dimer (2 * 41000, SDS-PAGE) [Roerts 1980]
Molecular weight in Canis lupus familiaris: 41000 Da (2 * 41000, SDS-PAGE) [Roerts 1980]; 84000 Da (gel filtration) [Roerts 1980]
pI in Canis lupus familiaris: 7.3-7.4 (isoelectric focusing, isoform MM3) [George 1984]; 7.43 (isoelectric focusing, isoform MM2) [George 1984]; 7.58 (isoelectric focusing, isoform MM1) [George 1984]
Thermal stability in Canis lupus familiaris: 23 °C (isozyme MiMi-CK: 1 h, 15% loss of activity, 2 h, 34% loss of activity, 3 h, 66% loss of activity, isozyme BB-CK: 6 h, 32% loss of activity, isozyme MM-CK: no loss of activity) [Roerts 1980]; 37 °C (isozyme MiMi-CK: 10 min, 30% loss of activity, 20 min, 62% loss of activity, 80 min, 75% loss of activity, isozyme MM-CK: 80 min, 75% loss of activity) [Roerts 1980]
Storage in Canis lupus familiaris: -70°C, 0.05 M Tris/barbital buffer, pH 7.8, 0.01 M 2-mercaptoethanol, 17% loss of activity in 6 weeks [Roerts 1980]
Purification in Canis lupus familiaris: isozyme MM-CK [George 1984]
Application in Canis lupus familiaris: medicine role of enzyme in severe left ventricular hypertrophy [Ye 2001]

Protein in Cyprinus carpio: mirror carp, three isoforms [Gosselin-Rrey 1970]; studied in [Nakagawa 1991]; Q9YI16 [Wu 2014]
Substrates and products in Cyprinus carpio: ATP + creatine -> ADP + creatine phosphate [Gosselin-Rrey 1970, Nakagawa 1991]
Metals and ions in Cyprinus carpio: Mg2+ [Nakagawa 1991]
Inhibitors (-) in Cyprinus carpio: 5,5'-dithiobis(2-nitrobenzoate) [Gosselin-Rrey 1970]; Co2+ [Nakagawa 1991]; Zn2+ [Nakagawa 1991]
KM in Cyprinus carpio: 0.2-0.33 mM for ADP [Nakagawa 1991]; 2-10.6 mM for creatine phosphate [Nakagawa 1991]
Source tissue in Cyprinus carpio: muscle [Gosselin-Rrey 1970, Nakagawa 1991]; skeletal muscle [Wu 2014]
Post-translational modification in Cyprinus carpio: enzyme activity depends on free sulfhydryl groups [Gosselin-Rrey 1970]
Variants in Cyprinus carpio: G268D (site-directed mutagenesis, the mutant shows increased activity at 10°C and pH 8.0 compared to the wild-type) [Wu 2014]; G268K (site-directed mutagenesis, the mutant shows increased activity at 10°C and pH 8.0 compared to the wild-type) [Wu 2014]; G268L (site-directed mutagenesis, the mutant does not show altered activity at 10°C and pH 8.0 compared to the wild-type) [Wu 2014]
Molecular weight in Cyprinus carpio: 85100 Da (sedimentation equilibrium centrifugation) [Gosselin-Rrey 1970]
pH optimum in Cyprinus carpio: 7-7.5 [Nakagawa 1991]; 8 (assay at) [Wu 2014]
Temperature range in Cyprinus carpio: the hydrophobicity of enzyme residue 268 affects the biochemical properties of enzyme M1-CK at low temperatures [Wu 2014]
Thermal stability in Cyprinus carpio: enzymes from marine fishes are less thermostable than that of carp, the latter being more labile than the rabbit enzyme [Nakagawa 1991]
Stability in Cyprinus carpio: in the presence of cryoprotectant (sucrose or trehalose), the activities of wild-type and mutant M1-CK enzymes with a hydrophobic residue at 268 are higher, and the effect is more profound at pH 8.0 [Wu 2014]
Crystal structure in Cyprinus carpio: isozyme MM-CK [Gosselin-Rrey 1970]
Names used in Cyprinus carpio: M1-CK [Wu 2014]

Protein in Rhamdia quelen: silver catfish [Souza 2019, Baldissera 2017]
Natural substrates and products in Rhamdia quelen: ATP + creatine -> ADP + phosphocreatine [Souza 2019]; ADP + phosphocreatine <=> ATP + creatine [Baldissera 2017]; ATP + creatine <=> ADP + phosphocreatine [Baldissera 2017]
Substrates and products in Rhamdia quelen: ADP + phosphocreatine -> ATP + creatine [Souza 2019]
Cofactors in Rhamdia quelen: ATP [Souza 2019, Baldissera 2017]
Inhibitors (-) in Rhamdia quelen: brain creatine kinase activity is lower on days 14 and 21 post-feeding in animals that receive aflatoxin B1-contaminated diet compared to the control group. The inhibition of brain enzyme activity appears to be mediated by the oxidation of lipids, proteins, and thiol group, as well as by a reduction in the antioxidant capacity [Souza 2019]
Function in Rhamdia quelen: physiological function (the essential enzyme plays an important role in brain energy homeostasis) [Souza 2019]; physiological function (the enzyme plays an important role in brain energy homeostasis) [Souza 2019]; malfunction (impairment of enzyme activity leads to a downregulation of renal Na+, K+-ATPase activity during an Aeromonas caviae infection, contributing to energy depletion) [Baldissera 2017]
Expression in Rhamdia quelen: down-regulated (brain enzyme activity is lower on days 14 and 21 post-feeding in animals that received aflatoxin B1-contaminated diet compared to the control group) [Souza 2019]; down-regulated (cytosolic enzyme activity decreases 60% in animals infected with Aeromonas cavia compared to uninfected animals) [Baldissera 2017]; down-regulated (cytosolic enzyme activity decreases 60% in animals infected with Aeromonas caviae compared to uninfected animals) [Baldissera 2017]; up-regulated (mitochondrial enzyme activity increases 200% in animals infected with Aeromonas caviae compared to uninfected animals) [Baldissera 2017]
Localisation in Rhamdia quelen: cytosol [Baldissera 2017]; mitochondrion [Baldissera 2017]
Source tissue in Rhamdia quelen: brain [Souza 2019]; telencephalon [Souza 2019]; kidney [Baldissera 2017]
Names used in Rhamdia quelen: creatinine kinase [Souza 2019]

Protein in Physeter catodon: studied in [Iwanami 2008]
Substrates and products in Physeter catodon: ADP + phosphocreatine -> ATP + creatine (synergistic substrate binding, mitochondrial isoform sMiCK) [Iwanami 2008]; ADP + phosphocreatine -> ATP + creatine (synergistic substrate binding, muscle-type isoform MCK) [Iwanami 2008]
KM in Physeter catodon: 1.01 mM for ATP [Iwanami 2008]; 4.3 mM for Creatine (mitochondrial isoform sMiCK) [Iwanami 2008]; 9.38 mM for Creatine [Iwanami 2008]; 9.38 mM for ATP (mitochondrial isoform sMiCK) [Iwanami 2008]
kcat in Physeter catodon: 36.4 s-1 for ATP (muscle-type isoform MCK) [Iwanami 2008]; 36.4 s-1 for Creatine (muscle-type isoform MCK) [Iwanami 2008]; 38.4 s-1 for ATP (mitochondrial isoform sMiCK) [Iwanami 2008]; 38.4 s-1 for Creatine (mitochondrial isoform sMiCK) [Iwanami 2008]
Localisation in Physeter catodon: cytosol (cytoplasmic, muscle-type isoform MCK) [Iwanami 2008]; mitochondrion (sarcomeric, mitochondrial isoform sMiCK) [Iwanami 2008]
Source tissue in Physeter catodon: skeletal muscle [Iwanami 2008]; skeletal muscle (sMiCK) [Iwanami 2008]
Cloning in Physeter catodon: expressed in Escherichia coli as a fusion protein with maltose-binding protein, mitochondrial isoform sMiCK [Iwanami 2008]; expressed in Escherichia coli as a fusion protein with maltose-binding protein, muscle-type isoform MCK [Iwanami 2008]
Names used in Physeter catodon: MCK [Iwanami 2008]; sMiCK [Iwanami 2008]

Protein in Torpedo marmorata: studied in [Barrantes 1985]
Substrates and products in Torpedo marmorata: ADP + phosphocreatine <=> ATP + creatine [Barrantes 1985]; ATP + creatine -> ADP + creatine phosphate (ATP required as MgATP2-) [Barrantes 1985]
Metals and ions in Torpedo marmorata: Mg2+ (required as MgATP) [Barrantes 1985]
KM in Torpedo marmorata: 0.22 mM for ADP (acetylcholine receptor membrane-asscociated enzyme) [Barrantes 1985]; 0.22 mM for ADP (ADP in form of MgADP-) [Barrantes 1985]; 0.54 mM for ADP (soluble enzyme from muscle) [Barrantes 1985]; 0.54 mM for ADP (ADP in form of MgADP-) [Barrantes 1985]; 1.9-2.2 mM for creatine phosphate (acetylcholine receptor membrane-associated enzyme) [Barrantes 1985]; 2.5 mM for Creatine (soluble enzyme from muscle) [Barrantes 1985]
Localisation in Torpedo marmorata: membrane (acetylcholine receptor membrane) [Barrantes 1985]
Source tissue in Torpedo marmorata: electric organ [Barrantes 1985]
Subunits in Torpedo marmorata: dimer (2 * 40000-43000, SDS-PAGE) [Barrantes 1985]
pI in Torpedo marmorata: 6.3-6.8 (isoelectric focusing) [Barrantes 1985]

Protein in Ginglymostoma cirratum: nurse shark [Gray 1986]
Substrates and products in Ginglymostoma cirratum: ADP + phosphocreatine <=> ATP + creatine [Gray 1986]; ATP + creatine -> ADP + creatine phosphate (ATP required as MgATP2-) [Gray 1986]; ATP + creatine <=> ADP + phosphocreatine [Gray 1986]
Metals and ions in Ginglymostoma cirratum: Mg2+ (required as MgATP) [Gray 1986]
Inhibitors (-) in Ginglymostoma cirratum: Cl- [Gray 1986]; NO3- [Gray 1986]
KM in Ginglymostoma cirratum: 1.2 mM for ADP (ADP in form of MgADP-) [Gray 1986]; 1.6 mM for ATP (ATP in form of MgATP2-) [Gray 1986]; 12 mM for Creatine [Gray 1986]; 50 mM for creatine phosphate [Gray 1986]
Source tissue in Ginglymostoma cirratum: brain [Gray 1986]; muscle [Gray 1986]
Thermal stability in Ginglymostoma cirratum: shark muscle isozyme marginally more resistant to temperature inactivation than brain isozyme [Gray 1986]

Protein in Urocitellus richardsonii: creatine kinase activity and protein are 20% lower during hibernation than in euthermia, whereas enzyme mRNA is reduced by 70%. Hibernator creatine kinase shows reduced affinity for ATP and creatine. Soluble enzyme from euthermic squirrels is a mix of phosphorylated and dephosphorylated forms. in hibernating animals only phospho-enzyme is detected [Abnous 2007]
Substrates and products in Urocitellus richardsonii: ATP + creatine -> ADP + creatine phosphate [Abnous 2007]
KM in Urocitellus richardsonii: 0.68 mM for ATP (25°C, euthermic squirrel) [Abnous 2007]; 0.79 mM for ATP (25°C, myosin bound enzyme) [Abnous 2007]; 1.18 mM for ATP (25°C, hibernating squirrel) [Abnous 2007]; 1.2 mM for Creatine (25°C, myosin bound enzyme) [Abnous 2007]; 1.62 mM for Creatine (25°C, euthermic squirrel) [Abnous 2007]; 2.06 mM for Creatine (25°C, hibernating squirrel) [Abnous 2007]
Source tissue in Urocitellus richardsonii: muscle [Abnous 2007]
Post-translational modification in Urocitellus richardsonii: phosphoprotein (soluble creatine kinase from euthermic squirrels is a mix of phosphorylated and dephosphorylated forms. In hibernating animals only phospho-enzyme is detected. High and low phosphate enzyme forms show different affinities for ATP and creatine substrates, but do not differ in stability to urea denaturation) [Abnous 2007]
Subunits in Urocitellus richardsonii: x * 43000, SDS-PAGE [Abnous 2007]
Molecular weight in Urocitellus richardsonii: 43000 Da (x * 43000, SDS-PAGE) [Abnous 2007]

Protein in Hediste diversicolor: recombinant cytoplasmic and mitochondrial isoforms [Matsushima 2006]
Substrates and products in Hediste diversicolor: ATP + creatine -> ADP + phosphocreatine [Matsushima 2006]
KM in Hediste diversicolor: 0.8 mM for ATP (cytoplasmic isoform M1, 25°C) [Matsushima 2006]; 0.9 mM for ATP (mitochondrial isoform M2, 25°C) [Matsushima 2006]; 10.8 mM for Creatine (cytoplasmic isoform M1, 25°C) [Matsushima 2006]; 25.5 mM for Creatine (mitochondrial isoform M2, 25°C) [Matsushima 2006]
kcat in Hediste diversicolor: comparison of kinetic constants with enzymes from Mus musculus, Danio rerio, Lampetra japonica, Dendronephthya gigantea [Matsushima 2006]; 15 s-1 for Creatine (mitochondrial isoform, 25°C) [Matsushima 2006]; 27.9 s-1 for Creatine (cytoplasmic isoform, 25°C) [Matsushima 2006]
Localisation in Hediste diversicolor: cytoplasm [Matsushima 2006]; mitochondrion [Matsushima 2006]

Protein in Equus caballus: studied in [Takasawa 1981b]
Substrates and products in Equus caballus: ATP + creatine -> ADP + creatine phosphate [Takasawa 1981b]
Inhibitors (-) in Equus caballus: 4,4'-dithiodipyridine [Takasawa 1981b]; 5,5'-dithiobis(2-nitrobenzoate) [Takasawa 1981b]
Localisation in Equus caballus: cytoplasm [Takasawa 1981b]
Source tissue in Equus caballus: muscle (skeletal) [Takasawa 1981b]
Subunits in Equus caballus: dimer (2 * 44000, SDS-PAGE, presence of 2-mercaptoethanol, high speed sedimentation equilibrium centrifugation of urea-treated enzyme) [Takasawa 1981b]
Molecular weight in Equus caballus: 44000 Da (2 * 44000, SDS-PAGE, presence of 2-mercaptoethanol, high speed sedimentation equilibrium centrifugation of urea-treated enzyme) [Takasawa 1981b]; 76000-78000 Da (gel filtration) [Takasawa 1981b]; 84500 Da (high speed and low speed sedimentation equilibrium centrifugation) [Takasawa 1981b]

Protein in Pagrus major: red sea bream [Nakagawa 1991]
Substrates and products in Pagrus major: ATP + creatine -> ADP + creatine phosphate [Nakagawa 1991]
Metals and ions in Pagrus major: Mg2+ [Nakagawa 1991]
Inhibitors (-) in Pagrus major: Co2+ [Nakagawa 1991]; Zn2+ [Nakagawa 1991]
KM in Pagrus major: 0.2-0.33 mM for ADP [Nakagawa 1991]; 2-10.6 mM for creatine phosphate [Nakagawa 1991]
Source tissue in Pagrus major: muscle [Nakagawa 1991]
pH optimum in Pagrus major: 7-7.5 [Nakagawa 1991]
Thermal stability in Pagrus major: enzymes from marine fishes are less thermostable than that of carp, the latter being more labile than the rabbit enzyme [Nakagawa 1991]

Protein in Scomber japonicus: pacific mackerel [Nakagawa 1991]
Substrates and products in Scomber japonicus: ATP + creatine -> ADP + creatine phosphate [Nakagawa 1991]
Metals and ions in Scomber japonicus: Mg2+ [Nakagawa 1991]
Inhibitors (-) in Scomber japonicus: Co2+ [Nakagawa 1991]; Zn2+ [Nakagawa 1991]
KM in Scomber japonicus: 0.2-0.33 mM for ADP [Nakagawa 1991]; 2-10.6 mM for creatine phosphate [Nakagawa 1991]
Source tissue in Scomber japonicus: muscle [Nakagawa 1991]
pH optimum in Scomber japonicus: 7-7.5 [Nakagawa 1991]
Thermal stability in Scomber japonicus: enzymes from marine fishes are less thermostable than that of carp, the latter being more labile than the rabbit enzyme [Nakagawa 1991]

References:
[Barrantes 1985] Barrantes, F.J.; Braceras, A.; Caldironi, H.A.; Mieskes, G.; Moser, H.; Toren, E.C.; Roque, M.E.; Walliman, T.; Zechel, A. Isolation and characterization of acetylcholine receptor membrane-associated (nonreceptor v2-protein) and soluble electrocyte creatine kinases (1985), J. Biol. Chem., 260, 3024-3034.
[George 1984] George, S.; Ishikawa, Y.; Perryman, M.B.; Roberts, R. Purification and characterization of naturally occurring and in vitro induced multiple forms of MM creatine kinase (1984), J. Biol. Chem., 259, 2667-2674.
[Roberts 1982] Roberts, R. Purification of human and canine creatine kinase isozymes (1982), Methods Enzymol., 90, 185-195.
[Takasawa 1981b] Takasawa, T.; Fukushi, K.; Shiokawa, H. Crystallization and properties of creatine kinase from equine skeletal muscle (1981), J. Biochem., 89, 1619-1631.
[Roerts 1980] Roerts, R.; Grace, A.M. Purification of mitochondrial creatine kinase. Biochemical and immunological characterization (1980), J. Biol. Chem., 255, 2870-2877.
[Gosselin-Rrey 1970] Gosselin-Rrey, C.; Gerday, C. Isolation and molecular properties of creatine kinase from carp white muscle (1970), Biochim. Biophys. Acta, 221, 241-254.
[Nakagawa 1991] Nakagawa, T.; Nagayama, F. Enzymic properties of fish muscle creatine kinase (1991), Comp. Biochem. Physiol. B, 98, 349-354.
[Robert 1988] Robert, J.; Kobel, H.R. Purification and characterization of cytoplasmic creatine kinase isozymes of Xenopus laevis (1988), Biochem. Genet., 26, 543-555.
[Gray 1986] Gray, K.A.; Grossman, S.H.; Summers, D.D. Purification and characterization of creatine kinase isozymes from the nurse shark Ginglymostoma cirratum (1986), Comp. Biochem. Physiol. B, 83, 613-620.
[Ye 2001] Ye, Y.; Wang, C.; Zhang, J.; Cho, Y.K.; Gong, G.; Murakami, Y.; Bache, R.J. Myocardial creatine kinase kinetics and isoform expression in hearts with severe LV hypertrophy (2001), Am. J. Physiol., 281, H376-H386.
[Wang 2002] Wang, P.F.; Novak, W.R.P.; Cantwell, J.S.; Babbitt, P.C.; McLeish, M.J.; Kenyon, G.L. Expression of Torpedo californica creatine kinase in Escherichia coli and purification from inclusion bodies (2002), Protein Expr. Purif., 26, 89-95.
[Lahiri 2002] Lahiri, S.D.; Wang, P.F.; Babbitt, P.C.; McLeish, M.J.; Kenyon, G.L.; Allen, K.N. The 2.1.ANG. Structure of Torpedo californica Creatine Kinase Complexed with the ADP-Mg2+-NO3--Creatine Transition-State Analogue Complex (2002), Biochemistry, 41, 13861-13867.
[Hoffman 2005] Hoffman, G.G.; Ellington, W.R. Over-expression, purification and characterization of the oligomerization dynamics of an invertebrate mitochondrial creatine kinase (2005), Biochim. Biophys. Acta, 1751, 184-193.
[McLeish 2005] McLeish, M.; Kenyon, G. Relating structure to mechanism in creatine kinase (2005), Crit. Rev. Biochem. Mol. Biol., 40, 1-20.
[Abnous 2007] Abnous, K.; Storey, K.B. Regulation of skeletal muscle creatine kinase from a hibernating mammal (2007), Arch. Biochem. Biophys., 467, 10-19.
[Hoffman 2006] Hoffman, G.G.; Sona, S.; Bertin, M.; Ellington, W.R. The role of an absolutely conserved tryptophan residue in octamer formation and stability in mitochondrial creatine kinases (2006), Biochim. Biophys. Acta, 1764, 1512-1517.
[Matsushima 2006] Matsushima, K.; Uda, K.; Ishida, K.; Kokufuta, C.; Iwasaki, N.; Suzuki, T. Comparison of kinetic constants of creatine kinase isoforms (2006), Int. J. Biol. Macromol., 38, 83-88.
[Bennett 2008] Bennett, K.; Si, Y.; Steinbach, T.; Zhang, J.; Li, Q. Pharmacokinetic and pharmacodynamic evaluation of intramuscular artesunate in healthy beagle dogs (2008), Am. J. Trop. Med. Hyg., 79, 36-41.
[Iwanami 2008] Iwanami, K.; Uda, K.; Tada, H.; Suzuki, T. Cytoplasmic and mitochondrial creatine kinases from the skeletal muscle of sperm whale (Physeter macrocephalus). Molecular cloning and enzyme characterization (2008), Protein J., 27, 43-49.
[Bourdelas 2009] Bourdelas, A.; Li, H.Y.; Carron, C.; Shi, D.L. Dynamic expression pattern of distinct genes in the presomitic and somitic mesoderm during Xenopus development (2009), Int. J. Dev. Biol., 53, 1075-1079.
[Cai 2016] Cai, Y.; Lee, J.; Wang, W.; Yang, J.M.; Qian, G.Y. Effect of Cd2+ on muscle type of creatine kinase: inhibition kinetics integrating computational simulations (2016), Int. J. Biol. Macromol., 83, 233-241.
[Wu 2014] Wu, C.L.; Li, B.Y.; Wu, J.L.; Hui, C.F. The activity of carp muscle-specific creatine kinase at low temperature is enhanced by decreased hydrophobicity of residue 268 (2014), Physiol. Biochem. Zool., 87, 507-516.
[Piper 2020] Piper, P.; Begres, B.; Snider, M.; Fraga, D. Two cryptosporidia species encode active creatine kinases that are not seen in other apicomplexa species (2020), Comp. Biochem. Physiol. B Biochem. Mol. Biol., 246-247, 110459 .
[Souza 2019] Souza, C.F.; Baldissera, M.D.; Zeppenfeld, C.C.; Descovi, S.; Stefani, L.M.; Baldisserotto, B.; da Silva, A.S. Oxidative stress mediated the inhibition of cerebral creatine kinase activity in silver catfish fed with aflatoxin B1-contaminated diet (2019), Fish Physiol. Biochem., 45, 63-70 .
[Wang 2017] Wang, W.; Lee, J.; Hao, H.; Park, Y.D.; Qian, G.Y. Hydrogen peroxide (H2O2) irreversibly inactivates creatine kinase from Pelodiscus sinensis by targeting the active site cysteine (2017), Int. J. Biol. Macromol., 105, 1595-1601 .
[Baldissera 2017] Baldissera, M.D.; Souza, C.F.; Junior, G.B.; Verdi, C.M.; Moreira, K.L.S.; da Rocha, M.I.U.M.; da Veiga, M.L.; Santos, R.C.V.; Vizzotto, B.S.; Baldisserotto, B. Aeromonas caviae alters the cytosolic and mitochondrial creatine kinase activities in experimentally infected silver catfish Impairment on renal bioenergetics (2017), Microb. Pathog., 110, 439-443 .